Reaction: 2 L-Homocysteine <-> Hydrogen sulfide + L-Homolanthionine (SABIO-RK)
MetaNetX Reaction: MNXR118817
MetaCyc Reaction: RXN-14632

Homo sapiens: cystathionine gamma-lyase (EC 4.4.1.1), CTH (P32929). Source: H2S biogenesis by human cystathionine gamma-lyase leads to the novel sulfur metabolites lanthionine and homolanthionine and is responsive to the grade of hyperhomocysteinemia (PMID 19261609).
  - L-Homocysteine => L-Homolanthionine + Hydrogen sulfide; recombinant; pH 7.4, 37 °C; kcat/Km(L-Homocysteine) 830 M^-1 s^-1, Vmax 0.00011 ± 7.833e-06 mol s^-1 g^-1, Hill coefficient(L-Homocysteine) 1.8 ± 0.6, Km(L-Homocysteine) 0.0059 ± 0.0012 M, kcat 4.9 s^-1